Pathway figure: Proposed model: HPV and EBV coinfection synergistically targeting innate immune pathways to facilitate immune evasion
Paper: Laryngeal squamous cell carcinoma: a functional “two-hit” model of papillomavirus–Epstein–Barr virus synergistic carcinogenesis. Fang Wang, et al. Front Cell Infect Microbiol. 2026 Feb 20;16(NA). PMC12963059, F3
Automatic matches of the figure's words to Homo sapiens gene names (unchecked): IFNAR2, IFNAR1, TYK2, STAT1, STAT2, CGA, IRF3, IRF9, TNF
Automatic matches of the figure's words to Mus musculus gene names (unchecked): Ifnar2, Ifnar1, Tyk2, Tlr5, Tlr7, Tlr3, Tlr9, Tlr2, Stat1, Stat2, Cga, Irf3, Irf9, Tnf

Caption: Proposed model: HPV and EBV coinfection synergistically targeting innate immune pathways to facilitate immune evasion.Molecular mechanism by which HPV and EBV coinfection promotes tumor immunosuppressive microenvironment formation by synergistic targeting and inhibition of innate immune signaling pathways, such as TLR and cGAS-STING. Downregulation of TLR pathways: When HPV and EBV coinfect, HPV16 E6/E7 proteins downregulate TLR2/3/5/7/9 expression, while EBV lytic proteins BGLF5 and BALF1 suppress TLR2/9 function. The cGAS-STING pathway, the core host cell mechanism for recognizing abnormal cytoplasmic dsDNA and inducing type I interferon (IFN-I production, is synergistically disrupted by viruses via multiple mechanisms, thereby promoting immune evasion. This pathway is initiated by cGAS sensing abnormal dsDNA, synthesizing the second messenger cGAMP, and subsequently activating the STING protein. Activated STING translocates to the Golgi apparatus, recruits TBK1 kinase, and phosphorylates and activates IRF-3 and NF-κB, ultimately inducing the expression of IFN-I and pro-inflammatory factors, including IL-6, TNFα, and IL-1β. The generated IFN-I binds to the IFNAR1/2 receptor, activates IRF9 via the JAK-STAT pathway, and promotes ISG transcription, establishing an antiviral state. However, HPV and EBV jointly suppress this pathway through the following mechanisms: (1) HPV16 E7 protein mediates STING degradation via its NLRX sequence, directly disrupting cGAS-STING signaling. (2) HPV16 E1/E5 proteins inhibit IRF3 activity, while the E6 protein directly binds and downregulates IRF3 expression. (3) HPV E1/E6/E7 proteins interfere with RIG-I expression, thereby reducing ISG production. (4) EBV-encoded proteins, including BFRF1, BRLF1, and BILF4, inhibit IRF3 activation. (5) EBV miR-BART16-5p degrades the transcriptional coactivator CBP, while miR-BART6-3p downregulates RIG-I expression. (6) BSRF1 inhibits IKK complex activation and IFN-I production. These multi-tiered inhibitory effects significantly weaken the innate immune response of the host, enabling the virus to successfully evade IFN-I-mediated antiviral effects. This further promotes immunosuppression and malignant progression within TME. Created using BioRender.com
